orsellinic acid C2-O-methyltransferase
KEGG ortholog K21255
Symbol: calO6
EC: 2.1.1.-

Reactions catalysed:
  S-Adenosyl-L-methionine + Orsellinate-[acp] <=> S-Adenosyl-L-homocysteine + 2-Methoxyorsellinate-[acp] (R11413)

Pathways:
  Biosynthesis of enediyne antibiotics (map01059)
  Metabolic pathways (map01100)
  Biosynthesis of secondary metabolites (map01110)

Modules:
  Calicheamicin biosynthesis, calicheamicinone => calicheamicin (M00833)
  Calicheamicin orsellinate moiety biosynthesis, malonyl-CoA => orsellinate-ACP => 5-iodo-2,3-dimethoxyorsellinate-ACP (M00834)

Functional classification:
  KEGG Orthology (KO) > Brite Hierarchies > Protein families: metabolism > Polyketide biosynthesis proteins
  Polyketide biosynthesis proteins > Polyketide tailoring proteins > Methylase

References:
  Ahlert J et al. The calicheamicin gene cluster and its iterative type I enediyne PKS. Science 297:1173-6 (2002) doi:10.1126/science.1072105
  Singh S et al. Characterization of the calicheamicin orsellinate C2-O-methyltransferase CalO6. Chembiochem 15:1418-21 (2014) doi:10.1002/cbic.201402119
